adipic acid
Mus musculus, Comparative Toxicogenomics Database, MeSH C029900

Effects on cell and tissue processes:
- [Diquat affects carboxylic acid metabolic process] which results in decreased abundance of adipic acid, in Kidney (PMID 36851058)
